MNXR143714: alpha-1,6-mannobiose alpha-D-mannohydrolase

Reaction: 2 D-mannose = alpha-D-Manp-(1->6)-alpha-D-Manp + H2O
Mass and charge balanced.
Compounds:
- D-mannose (MNXM1364107; chebi:4208), C6H12O6, charge 0, SMILES OC[C@H]1OC(O)[C@@H](O)[C@@H](O)[C@@H]1O
- alpha-D-Manp-(1->6)-alpha-D-Manp (MNXM737199; chebi:62357), C12H22O11, charge 0, SMILES OC[C@H]1O[C@H](OC[C@H]2O[C@H](O)[C@@H](O)[C@@H](O)[C@@H]2O)[C@@H](O)[C@@H](O)[C@@H]1O
- H2O (WATER; mnx:WATER), H2O, charge 0, SMILES [H]O[H]
EC numbers: 3.2.1; 3.2.1.163 (1,6-alpha-D-mannosidase)

The same reaction in each source database:
- KEGG R10809 (alpha-1,6-mannobiose alpha-D-mannohydrolase): Mannobiose + H2O <=> 2 D-Mannose
- MetaCyc RXN-23723: alpha-1,6-D mannobiose + H2O => 2 D-mannopyranose
